1-acylglycerol-3-phosphate O-acyltransferases
Organism: Homo sapiens
Source: HGNC, mainclass

Members (11):
AGPAT1, AGPAT2, AGPAT3, AGPAT4, AGPAT5, GPAT3, GPAT4, LCLAT1, LPCAT1, LPCAT2, LPCAT4